# beta-1,4-mannooligosaccharide phosphorylase
EC 2.4.1.319
Class: Transferases > Glycosyltransferases > Hexosyltransferases
Systematic name: 1,4-beta-D-mannooligosaccharide:phosphate alpha-D-mannosyltransferase
Also called: RaMP2

## Reaction
  [(1->4)-beta-D-mannosyl]n + phosphate = [(1->4)-beta-D-mannosyl]n-1 + alpha-D-mannose 1-phosphate

## Reactions in KEGG
  1,4-beta-D-Mannooligosaccharide(n) + (n-2) Orthophosphate <=> Mannobiose + (n-2) D-Mannose 1-phosphate (R10811)

## Substrates
  [(1->4)-beta-D-mannosyl]n; phosphate

## Products
  [(1->4)-beta-D-mannosyl]n-1; alpha-D-mannose 1-phosphate

## Comment
  The enzyme, isolated from the ruminal bacterium Ruminococcus albus, catalyses the reversible phosphorolysis of beta-1,4-mannooligosaccharide with a minimum size of three monomers.

## Orthologs
  beta-1,4-mannooligosaccharide/beta-1,4-mannosyl-N-acetylglucosamine phosphorylase (mp2, K18785)

## History
  EC 2.4.1.319 created 2014

## References
  Kawahara R et al. Metabolic mechanism of mannan in a ruminal bacterium, Ruminococcus albus, involving two mannoside phosphorylases and cellobiose 2-epimerase: discovery of a new carbohydrate phosphorylase, beta-1,4-mannooligosaccharide phosphorylase. J Biol Chem 287:42389-99 (2012) PMID:23093406
